A compound

## Properties
Sequence: Met Ala Pro Arg Gly Phe Ser Cys Leu Leu Leu Leu Thr Ser Glu Ile Asp Leu Pro Val Lys Arg Arg Ala
Type: Peptide
Organism: Human [UP:HUNIN_HUMAN]

The compound described above: Humanin
KEGG compound C16068

## Cross-references
PubChem: 47205378
ChEBI: 80290
NIKKAJI: J1.615.922K
